3,4-dimethoxybenzoate + AH2 + O2 = vanillate + formaldehyde + A + H2O
Rhea reaction RHEA:82591

Left side:
- 3,4-dimethoxybenzoate [veratrate(1-)]: CHEBI:232416; formula C9H9O4, charge -1; SMILES COc1ccc(C(=O)[O-])cc1OC
- AH2 [hydrogen donor]: CHEBI:17499; formula H2R, charge 0; SMILES [H]*[H]
- O2 [dioxygen]: CHEBI:15379; formula O2, charge 0; SMILES O=O
Right side:
- vanillate: CHEBI:16632; formula C8H7O4, charge -1; SMILES COc1cc(C(=O)[O-])ccc1O
- formaldehyde: CHEBI:16842; formula CH2O, charge 0; SMILES C=O
- A [hydrogen acceptor]: CHEBI:13193; formula R, charge 0; SMILES *
- H2O [water]: CHEBI:15377; formula H2O, charge 0; SMILES O
Reaction SMILES (left to right): COC1=CC=C(C(=O)[O-])C=C1OC.[H]*[H].O=O>>COC1=CC(C(=O)[O-])=CC=C1O.[H]C([H])=O.*.[H]O[H]
Status: approved, chemically balanced.

Enzymes curated in Swiss-Prot (1 proteins, 1 organisms):
- Rhodococcus jostii (strain RHA1): pbdA, 4-methoxybenzoate O-demethylase PbdA (Q0SCI3; experimental; PMID:39307304)

Literature: PMID:39307304
